hydroxycinnamate sugar acid ester biosynthesis

Organism: Arabidopsis thaliana
Source: AraCyc PMN 17

Reaction steps:
1. sinapate + coenzyme A + ATP => sinapoyl-CoA + AMP + pyrophosphate (EC 6.2.1.12; RXN-10919)
   enzyme: sinapate coenzyme A ligase, encoded by 4CL5 (AT3G21230)
2. H+ + sinapoyl-CoA + D-glucaro-1,5-lactone => O-sinapoylglucarolactone + coenzyme A (EC 2.3.1.132; 2.3.1.132-RXN)
   no enzyme is linked to this step in the database
3. D-glucarate + sinapoyl-CoA => 2-O-sinapoyl-D-glucarate + coenzyme A (EC 2.3.1.131; 2.3.1.131-RXN)
   no enzyme is linked to this step in the database
   follows step 1
4. 1-O-sinapoyl-β-D-glucose + D-glucarate => 2-O-sinapoyl-D-glucarate + D-glucopyranose (EC 2.3.1; RXN-15361)
   no enzyme is linked to this step in the database

Genes (1): 4CL5

Identifier: PWY-7461
Pathway class: Cinnamate Biosynthesis
Linked pathways: sinapate -> ferulate and sinapate biosynthesis

Summary:
Hydroxycinnamate (HCA) esters are frequently found in a broad array across the plant kingdom and can form, for instance up to 20 different HCA conjugates in Secale cereale. The formation of HCA esters may proceed via three different routes, one of them includes the utilization of HCA-CoA thioesters and the other one exploits HCA-glucosides such as (E)-4-coumaroyl-CoA, feruloyl-CoA and sinapoyl-CoA (this pathway), whereas the third route proceeds via HCA-quinate such as chlorogenate (see caffeoylglucarate biosynthesis). The pathway depicted above points out that both biosynthetic routes may occur within one plant, i.e. Cestrum elegans forming the exact same product (2-O-sinapoyl-D-glucarate). It might be reasonable to assume that the formed HCA conjugates accumulate outside the protoplast in the cell walls as HCA conjugates have not been found within mesophyll protoplasts and are known to form aggregates with cell wall bound carbohydrates. The pathway describes the formation of HCA conjugates, i.e. 2-O-sinapoyl-D-glucarate and O-sinapoylglucarolactone, using various activated sugar acids such as sinapoyl-CoA and 1-O-sinapoyl-β-D-glucose as acyl donors. It should be noted that the enzymes of the pathway accept (E)-4-coumaroyl-CoA and feruloyl-CoA with a comparable turnover rate but are more specific towards their acyl-acceptors such as D-glucarate and D-glucaro-1,5-lactone which results in the observed variety of HCA conjugates in the respective plants.
